MNXR169110: reaction in the MetaNetX namespace

Reaction: N-acetylneuraminate + a ganglioside GA1 = a ganglioside GM1 + H2O
Mass and charge balanced.
Compounds:
- N-acetylneuraminate (MNXM1106046; chebi:35418), C11H18NO9, charge -1, SMILES CC(=O)N[C@H]1[C@H]([C@H](O)[C@H](O)CO)OC(O)(C(=O)[O-])C[C@@H]1O
- a ganglioside GA1 (MNXM162363; chebi:88069), C30H50N2O23*2, charge 0, SMILES [*]C(=O)N[C@@H](CO[C@@H]1O[C@H](CO)[C@@H](O[C@@H]2O[C@H](CO)[C@H](O[C@@H]3O[C@H](CO)[C@H](O)[C@H](O[C@@H]4O[C@H](CO)[C@H](O)[C@H](O)[C@H]4O)[C@H]3NC(C)=O)[C@H](O)[C@H]2O)[C@H](O)[C@H]1O)[C@@H]([*])O
- a ganglioside GM1 (MNXM152663; chebi:82639), C41H66N3O31*2, charge -1, SMILES [*]C(=O)N[C@@H](CO[C@@H]1O[C@H](CO)[C@@H](O[C@@H]2O[C@H](CO)[C@H](O[C@@H]3O[C@H](CO)[C@H](O)[C@H](O[C@@H]4O[C@H](CO)[C@H](O)[C@H](O)[C@H]4O)[C@H]3NC(C)=O)[C@H](O[C@]3(C(=O)[O-])C[C@H](O)[C@@H](NC(C)=O)[C@H]([C@H](O)[C@H](O)CO)O3)[C@H]2O)[C@H](O)[C@H]1O)[C@@H]([*])O
- H2O (WATER; mnx:WATER), H2O, charge 0, SMILES [H]O[H]

The same reaction in each source database:
- Rhea 47872: a ganglioside GM1 + H2O = a ganglioside GA1 + N-acetylneuraminate
